Pathway figure: Large scale phosphoproteome analysis of LNCaP human prostate cancer cells
Paper: Large scale phosphoproteome analysis of LNCaP human prostate cancer cells. Jae-Kyung Myung, et al. Mol Biosyst. ;8(8):2174-2182. PMC3433406, F5
Possible Homo sapiens genes, matched automatically to the figure's text: CTNNA1, IGF2R, ABCC1, ANK3, CLNS1A, MORC2, TPD52L2, FXR2, CANX, NUFIP2, SSR1, KTN1, EEF1D, USP10, MAP4, MYH9, HSPB1, G3BP1, SRRM2, CTNNB1, SMN2, SMN1, CTNND1, TMPO, HNRNPH1, HDAC2, KRI1, MCM7, YBX1, DHX16, NPM1, FIP1L1, HUWE1, SRSF9, NOLC1, KHSRP, SRRM1, TP53BP1, SSB, NUMA1, SF1, MDC1, BCLAF1, MYEF2, NSUN2, RBM17, CSTF3, THRAP3, XPC, TLE3, RFC1

Caption: Sixty-one genes reported in the relationship with cancer are represented from all identified phosphoproteins in LNCaP cells. Interactions, localization and prostate cancer function are shown. Direct and indirect involvement in cancer represented in blue and gray lines, respectively.
